RNF170
Type: protein
Organism: Homo sapiens
Identifier: Q96K19
Protein name: E3 ubiquitin-protein ligase RNF170

Targets:
RNF170 down-regulates the activity of ITPR1 by polyubiquitination. PMID 21610068
RNF170 down-regulates the activity of ITPR2 by polyubiquitination. PMID 21610068